enviPath rule bt0241-3580: tertiary Aliphatic > tertiary Alcohol

SMIRKS Representation
[H:2][C:1]([#6:5])([#6:6])[#6:7]>>[H:2][#8][C:1]([#6:5])([#6:7])[#6:6]
Reactant SMARTS
[H:2][C:1]([#6:5])([#6:6])[#6:7]
Reactant Filter SMARTS
Product SMARTS
[H:2][#8][C:1]([#6:5])([#6:7])[#6:6]
Product Filter SMARTS
Included in Composite Rules
bt0241
Scenarios
Reactions
Eawag BBD reaction r0680 Eawag BBD reaction r0683 Eawag BBD reaction r0893 Eawag BBD reaction r0899 Eawag BBD reaction r0901
Pathways
Adamantanone Isoproturon
